# B cell lymphoblastoid cells
Organism: Homo sapiens
Source: Exocarta, tissue

Members (3):
- CD86, HLA-DRA, PDLIM7